Reaction: H2O + S-Adenosyl-L-methionine + Cobalt-precorrin 5 <-> S-Adenosyl-L-homocysteine + Acetaldehyde + Cobalt-precorrin 6 (SABIO-RK)